Complex: Methionine adenosyltransferase complex variant 1
Organism: Homo sapiens
Complex Portal accession: CPX-3168
Also called: metk1 complex; MAT I complex; AdoMet synthetase 1 complex; Methionine adenosyltransferase I/III; MAT-I/III
Assembly: Homotetramer

Liver specific enzyme complex which catalyses the formation of S-adenosylmethionine from L-methionine and ATP. The reaction comprises of two steps that are both catalyzed by the same enzyme: formation of S-adenosylmethionine (AdoMet) and triphosphate, and subsequent hydrolysis of the triphosphate. Requires divalent cations for catalysis, and monovalent cations for activation. Plays an essential role in the preservation of the quiescent and differentiated status of the hepatocyte. MAT I is present in lower amounts than MAT III and is probably predominantly responsible for S-adenosylmethionine biosynthesis under normal conditions. Under high methionine cencentrations, MAT III, the predominant liver form, switches to a higher specific activity conformation (hysteretic behaviour) and rapidly eliminates methionine excess.

Properties: Tetramers consist of two tightly bound dimers rotated 90degrees one to the other. The subunits are organised in three domains related by ternary pseudo symmetry, with the face involved in monomer/monomer interaction being essentially hydrophobic. The active site is located in a broad cavity defined by the dimer interface, residues of both subunits contributing to it, creating four active sites per tetramer, one on each side of the dimers.

Gene Ontology: ATP binding (GO:0005524); methionine adenosyltransferase activity (GO:0004478); S-adenosylmethionine biosynthetic process (GO:0006556); methionine adenosyltransferase complex (GO:0048269)

Components:
1. MAT1A (S-adenosylmethionine synthase isoform type-1, UniProt Q00266), 4 copies

Disease: Brain demyelination due to methionine adenosyltransferase deficiency [Orphanet:168598]: a type of hypermethioninemia that is a very rare metabolic disorder resulting in isolated hepatic hypermethioninemia that is usually benign due to partial inactivation of enzyme activity. Rarely patients have been found to have an odd odor or neurological disorders such as brain demyelination.
EC: 2.5.1.6
Rhea reactions: RHEA:21080
Reactome: R-HSA-174405
PDB structures: 2obv
Evidence: physical interaction evidence used in manual assertion (ECO:0000353); intact:EBI-24638673
References: PMID 12163144